1-tetradecanol (cpd24935) in ModelSEED biochemistry

formula C14H30O, charge 0, mass 214.0; SMILES CCCCCCCCCCCCCCO; InChIKey HLZKNKRTKFSKGZ-UHFFFAOYSA-N

Synonyms: 1-Hydroxytetradecane; 1-Tetradecyl alcohol; Myristic alcohol; Myristyl alcohol; Tetradecyl alcohol; myristic alcohol; myristyl alcohol; n-Tetradecanol

MetaCyc CPD-7875; ChEBI 77417

Formed in:
- n-tetradecane <=> 1-tetradecanol (rxn37837)
- NADPH + 3 H+ + Myristoyl-CoA <=> NADP + CoA + 1-tetradecanol (rxn37854, EC 1.2.1.-)
- 2 NADPH + 2 H+ + Myristoyl-CoA <=> 2 NADP + CoA + 1-tetradecanol (rxn41284)
Consumed in:
- O2 + 1-tetradecanol => H2O2 + tetradecanal (rxn19106)
- NADP + 1-tetradecanol <=> NADPH + H+ + tetradecanal (rxn36137, EC 1.1.1.71)
- NAD + 1-tetradecanol <=> NADH + H+ + tetradecanal (rxn36138, EC 1.1.1.71)
- Acetyl-CoA + 1-tetradecanol <=> CoA + tetradecan-1-yl acetate (rxn41989)
- Palmitoylglycerone phosphate + 1-tetradecanol <=> H+ + Palmitate + 1-O-tetradecylglycerone 3-phosphate (rxn51227)
- Palmitoyl-CoA + 1-tetradecanol <=> CoA + tetradecanyl hexadecanoate (rxn51859)
- Myristoyl-CoA + 1-tetradecanol <=> CoA + tetradecanyl tetradecanoate (rxn53863)